BIRC7: innate immunity interactions
Curated in InnateDB. Organism: Homo sapiens.

- AES interacts with BIRC7 (physical association). two hybrid, PMID 25416956
- BIRC2 interacts with BIRC7 (physical association). affinity chromatography technology, PMID 22711539; two hybrid, PMID 25416956
- CTNNB1 physically interacts with BIRC7 (physical interaction; BIRC7 dna). chromatin immunoprecipitation assays, epithelial cell, lung cancer cell line, PMID 17660948
- TAB1 physically interacts with BIRC7 (physical interaction). anti tag coimmunoprecipitation, kidney cell line, PMID 11865055
- XAF1 physically interacts with BIRC7 (physical interaction). anti tag coimmunoprecipitation, embryonic kidney cell line, PMID 17613533